Organism: Homo sapiens
Source: DisGeNet, disease

Members (4):
1. MEGF10, TSEN2, TSEN34, TSEN54

Category: Esophageal Dysphagia